Unboxing the molecular modalities of mutagens in cancer
Unboxing the molecular modalities of mutagens in cancer. Smita Kumari, et al. Environ Sci Pollut Res Int. 2022;29(41):62111-62159. PMC8492102, F4

Role of DNA damage in anti-tumor immune response. (A) DNA damage leads to abnormal transcription and translation that leads to the formation of peptides known as neoantigens. The neoantigens, after their synthesis, are transported to the cell surface and are presented in the HLA-neoantigen complex. This complex interacts with T cell surface receptors and promotes T cell activity against tumor cells. (B) The double-stranded breaks produced during DNA damage regulate PD-L1 expression in ATR/Chk1/STAT/IRF1-dependent manner. The PD-L1 expresses on tumor cells and interacts with PD-1 on the surface of T cells, and induces T cell anergy. (C) In response to DNA damage events, the DNA sensor cGAS binds to the DNA encapsulated in micronuclei and catalyzes the synthesis of cGAMP from ATP and GTP. cGAMP then activates the STING pathway and induces IRF3 expression by regulating TBK1 kinase. This leads to the synthesis of Type-I interferons (IFN-1). This further improves dendritic cell (DC) cross-presentation to enhance T cell activation

Automatic matches of the figure's words to Homo sapiens gene names (unchecked): ATR, CGAS, TBK1, IRF1
